Regulon: LAP3 regulon
Species: Saccharomyces cerevisiae S288c
Database: YEASTRACT+
Systematic name: YNL239W
Product: bleomycin hydrolase
Targets: 32 genes: 0 with DNA binding evidence, 32 with expression evidence, 0 with both
Sign: positive means that the factor raises the gene's expression

Microarray analysis - wt vs TF overexpression (indirect evidence; Bro 2005, PMID 16269670). Strain CEN.PK113-7D. Condition: Cells were grown under well-controlled conditions in aerobic batch cultures on a minimal medium with an initial galactose concentration of 15 g/liter. Cells were harvested at a residual galactose concentration of 7.5 +/- 2.0 g/liter in the middle of the exponential growth phase. Genes negatively regulated (23):
PHO5, MAL31, SOR2, HXT15, URC2, HXT13, HXT10, CEG1, MIG1, YGR022C, MAL12, RGI2, HXT16, URA1, YKL031W, CTS1, ECM5, HXT17, RIB4, ARG1, AMF1, GAL4, ZAP1

Microarray analysis - wt vs TF overexpression (indirect evidence; Bro 2005, PMID 16269670). Strain CEN.PK113-7D. Condition: Cells were grown under well-controlled conditions in aerobic batch cultures on a minimal medium with an initial galactose concentration of 15 g/liter. Cells were harvested at a residual galactose concentration of 7.5 +/- 2.0 g/liter in the middle of the exponential growth phase. Genes positively regulated (9):
URA3, ARI1, MGA1, MLH2, GAL80, CLN1, SCW10, LAP3, MDH2
